# SLC11 family of proton-coupled metal ion transporters
Class: transporter

Members:
NRAMP1: SLC11A1 (solute carrier family 11 member 1)
DMT1: SLC11A2 (solute carrier family 11 member 2)